Text mining of the figure suggests these Homo sapiens genes: EGFR, EGF, MTOR, GRB2, PTEN, CTNNB1

Caption: Important pathways and their functions in pancreatic ductal adenocarcinoma. EGFR is expressed on the surface of normal epithelial cells and is frequently overexpressed in pancreatic cancer cells, contributing to tumor progression. EGFR signaling primarily activates two major downstream pathways: the RAS/RAF/MEK/ERK pathway, which regulates cell proliferation and survival, and the PI3K/AKT/mTOR pathway, which controls cell growth and metabolism. The TGF‐β pathway mediates its effects through both canonical (SMAD‐dependent) and noncanonical (SMAD‐independent) mechanisms. Upon TGF‐β binding to its receptor TGFβR, receptor‐associated kinases phosphorylate and activate SMAD2/3. Activated SMAD2/3 then forms a complex with SMAD4, which translocates to the nucleus to regulate the transcription of target genes. Additionally, TGF‐β signaling can activate non‐SMAD pathways, including PI3K/AKT, RAS/ERK, JNK/p38, and NF‐κB, which collectively modulate diverse cellular processes. In the Wnt signaling pathway, the binding of Wnt ligands to Frizzled receptors activates DVL. Activated DVL induces the dissociation of GSK‐3β from the AXIN complex, thereby inhibiting GSK‐3β activity. This inhibition prevents β‐catenin phosphorylation, leading to its cytoplasmic accumulation. Subsequently, stabilized β‐catenin translocates to the nucleus, where it binds to TCF/LEF transcription factors to activate the transcription of Wnt target genes involved in cell proliferation and differentiation. The NOTCH signaling pathway is initiated when NOTCH ligands bind to NOTCH receptors, triggering sequential proteolytic cleavage mediated by ADAM and γ‐Secretase. This process releases the NICD, which translocates to the nucleus and binds to the CSL transcription factor. NICD recruits MAML proteins, displacing transcriptional corepressors and recruiting Co‐A to promote the transcription of NOTCH target genes. Abbreviations: DVL, disheveled; GSK‐3β, glycogen synthase kinase‐3β; CBP, Creb‐binding protein; TCF, beta‐catenin‐T‐cell factor; LEF, lymphoid enhancer factor; NICD, NOTCH intracellular domain; CSL, CBF1/Su(H)/Lag‐1; MAML, mastermind‐like; Co‐A, coactivators (Created with Adobe illustrator)
Paper: Pancreatic Cancer: Pathogenesis and Clinical Studies. Kexun Zhou, et al. MedComm (2020). 2025 Apr;6(4). PMC11965705, F1
Pathway figure: Important pathways and their functions in pancreatic ductal adenocarcinoma
